Caption: Schematic diagram of the formation and function of the mitochondrial complex I. NDUFS4 is synthesized in the nucleus and transported to the cell cytosol. In the cytosol, PKA can phosphorylate it before it is transported into the mitochondria (not shown) or NDUFS4 is transported into the mitochondrial cytosol where it is phosphorylated by PKA. NDUFS4 then assists in the assembly of the mitochondrial complex I. The mitochondrial complex I can then oxidize NADH to 2NAD, transferring electrons via an electron chain to Ubiquinone (Q). Flavin mononucleotide (FMN) is the entry point for electrons from NADH; electrons are then transferred to iron–sulfur clusters with several different enzymes involved. The pathway of electron transport is indicated by the blue arrows. Ubiquinone is the final electron acceptor and is then reduced by coenzyme Q (coQ) to ubiquinol (QH2) [,]. Image created by DA Gomes using Microsoft® office PowerPoint (Microsoft office enterprise 2007, 2006 Microsoft Corporation, Redmond, Washington, DC, USA).
Paper: The Biological Relevance of Papaverine in Cancer Cells. Daniella Anthea Gomes, et al. Cells. 2022 Nov;11(21):3385. PMC9659297, F3
Pathway figure: Biological Relevance of Papaverine in Cancer Cells
